Abi1, abl-interactor 1 (Macaca mulatta)

Lipid-related gene in the LIPID MAPS Proteome Database (LMP012750). Gene ID 79249. UniProt A2VD09.

Synonyms: E3b1;
Alternate names: abl interactor 1; abi-1; abelson interactor 1; eps8-binding protein; eps8 SH3 domain-binding protein; eps8 binding protein (e3B1), alternatively spliced;
Map Location: 17q12.3
Reactome pathways: Fcgamma receptor (FCGR) dependent phagocytosis; Immune System; Innate Immune System; Regulation of actin dynamics for phagocytic cup formation; Signal Transduction; Signaling by VEGF; VEGFA-VEGFR2 Pathway
GO function: protein tyrosine kinase activator activity (IEA)
GO process: cellular component movement (IEA); lamellipodium morphogenesis (IEA); megakaryocyte development (IEA); peptidyl-tyrosine phosphorylation (IEA); somitogenesis (IEA)
GO component: SCAR complex (IEA); extracellular vesicular exosome (IEA); filopodium (IEA); lamellipodium (IEA); neuron projection (IEA)
Domains: ABI; ABI1; Abl-interactor_HHR_dom; SH3_domain; Target SNARE coiled-coil domain